7-cyano-7-deazaguanine biosynthesis in Geobacillus thermodenitrificans (strain NG80-2)

Class: Purine metabolism

Member: 7-cyano-7-deazaguanine synthase, gene queC (GTNG_0863), UniProt A4ILN7, EC 6.3.4.20
  7-carboxy-7-carbaguanine + NH4(+) + 2 ATP => 7-cyano-7-carbaguanine + 2 AMP + 2 diphosphate + 2 H(+) [RHEA:27982]
  7-carboxy-7-carbaguanine + ATP + H(+) => 7-carboxyadenylyl-7-carbaguanine + diphosphate [RHEA:85175]
  7-carboxyadenylyl-7-carbaguanine + NH4(+) => 7-amido-7-carbaguanine + AMP + 2 H(+) [RHEA:85179]
  7-amido-7-carbaguanine + ATP => 7-iminomethyladenylyl-7-carbaguanine + diphosphate [RHEA:85183]
  7-iminomethyladenylyl-7-carbaguanine => 7-cyano-7-carbaguanine + AMP + H(+) [RHEA:85187]
  Cofactors: Zn(2+)
  Function: Catalyzes the ATP-dependent conversion of 7-carboxy-7-deazaguanine (CDG) to 7-cyano-7-deazaguanine (preQ(0)).
  Evidence for the pathway: by sequence model
